Lead
Cavia porcellus, Comparative Toxicogenomics Database, MeSH D007854

Interactions in context:
- Lead results in increased activity of [AHR protein binds to ARNT protein] (PMID 16093525)
